Pex5l (MGI:MGI:1916672)
Organism: Mus musculus
Type: Gene Ontology causal activity model

Annotated activities:
- Pex5l acts causally upstream of or within maintenance of protein location (input Hcn1) [PMID 15564593]
- Pex5l acts causally upstream of or within regulation of membrane potential [PMID 15564593]
- Pex5l acts causally upstream of or within regulation of membrane potential (occurs in hippocampus) [PMID 15564593]
- Pex5l has protein binding; input Hcn3 [PMID 15564593]
- Pex5l has protein binding; input Hcn1 [PMID 15564593]
- Pex5l has protein binding; input Hcn2 [PMID 15564593]
- Pex5l has protein binding; input Hcn4 [PMID 15564593]
Other statements:
- Pex5l (located in cytoplasm) [PMID 15564593]
- Pex5l (located in dendrite (part of pyramidal neuron; part of hippocampus CA1)) [PMID 15564593]
- Pex5l (located in dendrite (part of pyramidal neuron; part of neocortex)) [PMID 15564593]
- Pex5l (located in dendrite (part of pyramidal neuron; part of subiculum)) [PMID 15564593]
- Pex5l (located in dendrite (part of pyramidal neuron; part of superior colliculus)) [PMID 15564593]
- Pex5l (located in dendrite (part of retrohippocampal cortex; part of pyramidal neuron)) [PMID 15564593]
- Pex5l (part of signaling receptor complex) [PMID 23382219]